MNXR144449: phosphoglycerate kinase

Reaction: Glyceric acid 1,3-biphosphate + 5-methyl-UDP = dTTP + (2R)-3-phosphoglycerate
Not balanced or not checked.
Compounds:
- Glyceric acid 1,3-biphosphate (MNXM1364465; chebi:89363), C3H8O10P2, charge 0, SMILES O=C(OP(=O)(O)O)C(O)COP(=O)(O)O
- 5-methyl-UDP (MNXM83408; chebi:61417), C10H13N2O12P2, charge -3, SMILES CC1=CN([C@@H]2O[C@H](COP(=O)([O-])OP(=O)([O-])[O-])[C@@H](O)[C@H]2O)C(=O)NC1=O
- dTTP (MNXM394; chebi:37568), C10H13N2O14P3, charge -4, SMILES CC1=CN([C@H]2C[C@H](O)[C@@H](COP(=O)([O-])OP(=O)([O-])OP(=O)([O-])[O-])O2)C(=O)NC1=O
- (2R)-3-phosphoglycerate (MNXM727604; chebi:58272), C3H4O7P, charge -3, SMILES O=C([O-])[C@H](O)COP(=O)([O-])[O-]
EC numbers: 2.7.2.3 (phosphoglycerate kinase)

The same reaction in each source database:
- SABIO-RK 7161: Glycerate 1,3-bisphosphate + TDP = Glycerate 3-phosphate + dTTP
